BJ-5ta Exo exert a protective effect against UVB-induced photoaging
Exosomes derived from human dermal fibroblasts protect against UVB-induced skin photoaging. A Yeon Park, et al. Int J Mol Med. 2023 Dec;52(6). PMC10635689, F8

BJ-5ta Exo exert a protective effect against UVB-induced photoaging. BJ-5ta Exo protect against UVB-mediated winkle formation by inhibiting the MAPK/AP-1 signaling pathway and subsequent MMP-1 release and activating collagen synthesis. Furthermore, BJ-5ta Exo inhibited inflammation, apoptosis, cell cycle arrest and DNA damage caused by UVB exposure. Overall, these findings suggest that BJ-5ta Exo may be a valuable anti-photoaging agent for cosmetic products. BJ-5ta Exo, exosomes derived from BJ-5ta cells; UVB, ultraviolet B; MMP, matrix metalloproteinase.

Automatic matches of the figure's words to Homo sapiens gene names (unchecked): TGFB1, MT-CO2, RAD51
